(12R)-hydroperoxy-(5Z,8Z,10E,14Z)-eicosatetraenoate + 2 glutathione = (12R)-hydroxy-(5Z,8Z,10E,14Z)-eicosatetraenoate + glutathione disulfide + H2O
Rhea reaction RHEA:76691

Left side:
- (12R)-hydroperoxy-(5Z,8Z,10E,14Z)-eicosatetraenoate [12(R)-HPETE(1−)]: CHEBI:75230; formula C20H31O4, charge -1; SMILES CCCCC/C=C\C[C@H](/C=C/C=C\C/C=C\CCCC(=O)[O-])OO
- 2 x glutathione [glutathionate(1−)]: CHEBI:57925; formula C10H16N3O6S, charge -1; SMILES [NH3+][C@@H](CCC(=O)N[C@@H](CS)C(=O)NCC(=O)[O-])C(=O)[O-]
Right side:
- (12R)-hydroxy-(5Z,8Z,10E,14Z)-eicosatetraenoate [12(R)-HETE(1−)]: CHEBI:83343; formula C20H31O3, charge -1; SMILES CCCCC/C=C\C[C@@H](O)/C=C/C=C\C/C=C\CCCC(=O)[O-]
- glutathione disulfide [glutathione disulfide(2−)]: CHEBI:58297; formula C20H30N6O12S2, charge -2; SMILES [NH3+][C@@H](CCC(=O)N[C@@H](CSSC[C@H](NC(=O)CC[C@H]([NH3+])C(=O)[O-])C(=O)NCC(=O)[O-])C(=O)NCC(=O)[O-])C(=O)[O-]
- H2O [water]: CHEBI:15377; formula H2O, charge 0; SMILES O
Reaction SMILES (left to right): CCCCC/C=C\C[C@H](/C=C/C=C\C/C=C\CCCC(=O)[O-])OO.[NH3+][C@@H](CCC(=O)N[C@@H](CS)C(=O)NCC(=O)[O-])C(=O)[O-].[NH3+][C@@H](CCC(=O)N[C@@H](CS)C(=O)NCC(=O)[O-])C(=O)[O-]>>CCCCC/C=C\C[C@@H](O)/C=C/C=C\C/C=C\CCCC(=O)[O-].[NH3+][C@@H](CCC(=O)N[C@@H](CSSC[C@H](NC(=O)CC[C@H]([NH3+])C(=O)[O-])C(=O)NCC(=O)[O-])C(=O)NCC(=O)[O-])C(=O)[O-].[H]O[H]
Status: approved, chemically balanced.
Gene Ontology function: GO:0047066 phospholipid-hydroperoxide glutathione peroxidase activity
Cross-references: Reactome R-HSA-2161959.4
Specific form of: a hydroperoxy polyunsaturated fatty acid + 2 glutathione = a hydroxy polyunsaturated fatty acid + glutathione disulfide + H2O (RHEA:19057)

Enzymes curated in Swiss-Prot (28 proteins, 12 organisms):
- Homo sapiens (Human): GPX1, Glutathione peroxidase 1 (P07203; physiological direction left-to-right; experimental; PMID:36608588); GPX2, Glutathione peroxidase 2 (P18283; physiological direction left-to-right; experimental; PMID:36608588); GPX4, Phospholipid hydroperoxide glutathione peroxidase GPX4 (P36969; physiological direction left-to-right; experimental; PMID:36608588)
- Bos taurus (Bovine): GPX1, Glutathione peroxidase 1 (P00435; physiological direction left-to-right; by similarity); GPX4, Phospholipid hydroperoxide glutathione peroxidase (Q9N2J2; physiological direction left-to-right; by similarity)
- Callithrix jacchus (White-tufted-ear marmoset) (Simia Jacchus): GPX2, Glutathione peroxidase 2 (Q0EF98; physiological direction left-to-right; by similarity); GPX1, Glutathione peroxidase 1 (Q0EF99; physiological direction left-to-right; by similarity); GPX4, Phospholipid hydroperoxide glutathione peroxidase (Q32QL6; physiological direction left-to-right; by similarity)
- Hylobates lar (Lar gibbon) (White-handed gibbon): GPX4, Phospholipid hydroperoxide glutathione peroxidase (Q4AEH1; physiological direction left-to-right; by similarity); GPX2, Glutathione peroxidase 2 (Q4AEH9; physiological direction left-to-right; by similarity)
- Macaca fuscata fuscata (Japanese macaque): GPX4, Phospholipid hydroperoxide glutathione peroxidase (Q4AEH0; physiological direction left-to-right; by similarity); GPX2, Glutathione peroxidase 2 (Q4AEH8; physiological direction left-to-right; by similarity); GPX1, Glutathione peroxidase 1 (Q865R2; physiological direction left-to-right; by similarity)
- Mus musculus (Mouse): Gpx4, Phospholipid hydroperoxide glutathione peroxidase GPX4 (O70325; physiological direction left-to-right; by similarity); Gpx1, Glutathione peroxidase 1 (P11352; physiological direction left-to-right; by similarity); Gpx2, Glutathione peroxidase 2 (Q9JHC0; physiological direction left-to-right; by similarity)
- Oryctolagus cuniculus (Rabbit): GPX1, Glutathione peroxidase 1 (P11909; physiological direction left-to-right; by similarity)
- Pan troglodytes (Chimpanzee): GPX1, Glutathione peroxidase 1 (Q0EFA0; physiological direction left-to-right; by similarity)
- Pongo pygmaeus (Bornean orangutan): GPX4, Phospholipid hydroperoxide glutathione peroxidase (Q4AEH2; physiological direction left-to-right; by similarity); GPX2, Glutathione peroxidase 2 (Q4AEI0; physiological direction left-to-right; by similarity); GPX1, Glutathione peroxidase 1 (Q4AEI3; physiological direction left-to-right; by similarity)
- Rattus norvegicus (Rat): Gpx1, Glutathione peroxidase 1 (P04041; physiological direction left-to-right; by similarity); Gpx4, Phospholipid hydroperoxide glutathione peroxidase (P36970; physiological direction left-to-right; by similarity); Gpx2, Glutathione peroxidase 2 (P83645; physiological direction left-to-right; by similarity)
- Sapajus apella (Brown-capped capuchin) (Cebus apella): GPX2, Glutathione peroxidase 2 (Q4AEH7; physiological direction left-to-right; by similarity); GPX1, Glutathione peroxidase 1 (Q4AEI1; physiological direction left-to-right; by similarity)
- Sus scrofa (Pig): GPX4, Phospholipid hydroperoxide glutathione peroxidase (P36968; physiological direction left-to-right; by similarity); GPX1, Glutathione peroxidase 1 (Q8MJ14; physiological direction left-to-right; by similarity)

Literature: PMID:36608588
